Organism: Bacillus thuringiensis subsp. konkukian (strain 97-27)

Sub-pathway: D-fructose 6-phosphate from N-acetylneuraminate
Step 5 of 5: Glucosamine-6-phosphate deaminase, gene nagB (BT9727_3795), UniProt Q6HEB2, EC 3.5.99.6
  alpha-D-glucosamine 6-phosphate + H2O = beta-D-fructose 6-phosphate + NH4(+) [RHEA:12172]
  Evidence for the pathway: by sequence model

Pathway: N-acetylneuraminate degradation (amino-sugar metabolism) in Bacillus thuringiensis subsp. konkukian (strain 97-27).
